MNXR170111: reaction in the MetaNetX namespace

Reaction: (5S,6R)-dihydroxy-(7E,9E,11Z,14Z)-eicosatetraenoate (MNXM38419) + O2 (MNXM735438) = (5S,6R)-dihydroxy-(15S)-hydroperoxy-(7E,9E,11Z,13E)-eicosatetraenoate (MNXM745311)
Mass and charge balanced.
Compounds:
- (5S,6R)-dihydroxy-(7E,9E,11Z,14Z)-eicosatetraenoate (MNXM38419; chebi:137542), C20H31O4, charge -1, SMILES CCCCC/C=C\C/C=C\C=C\C=C\[C@@H](O)[C@@H](O)CCCC(=O)[O-]
- O2 (MNXM735438; chebi:15379), O2, charge 0, SMILES O=O
- (5S,6R)-dihydroxy-(15S)-hydroperoxy-(7E,9E,11Z,13E)-eicosatetraenoate (MNXM745311; chebi:137547), C20H31O6, charge -1, SMILES CCCCC[C@@H](/C=C/C=C\C=C\C=C\[C@@H](O)[C@@H](O)CCCC(=O)[O-])OO

The same reaction in each source database:
- Rhea 53656: (5S,6R)-dihydroxy-(7E,9E,11Z,14Z)-eicosatetraenoate + O2 = (5S,6R)-dihydroxy-(15S)-hydroperoxy-(7E,9E,11Z,13E)-eicosatetraenoate
